Pyocyanine
Rattus norvegicus, Comparative Toxicogenomics Database, MeSH D011710

Pyocyanine results in increased activity of protein:
- Atf6, Hsf1, Nfe2l2 (PMID 27613716)

Effects on cell and tissue processes:
- Pyocyanine results in increased negative regulation of cell population proliferation, in Macrophages, Alveolar, Cell Line (PMID 29933104)
- Pyocyanine results in increased positive regulation of reactive oxygen species biosynthetic process, in Endothelial Cells, Cells, Cultured (PMID 25381014)
- Pyocyanine results in increased positive regulation of reactive oxygen species biosynthetic process, in Macrophages, Alveolar, Cell Line (PMID 29933104)
